A compound

Properties:
  Formula: C36H46N7O19P3S
  Exact mass: 1005.1782
  Mol weight: 1005.77

Reactions:
  Naphthyl-2-methyl-succinyl-CoA <=> this compound + 2 H+ (R06905, EC 1.3.99.-)
  this compound + H2O <=> Naphthyl-2-hydroxymethyl-succinyl CoA (R06906, EC 4.2.1.-)

Pathways:
  Naphthalene degradation (map00626)
  Microbial metabolism in diverse environments (map01120)
  Degradation of aromatic compounds (map01220)

Name of this compound: Naphthyl-2-methylene-succinyl-CoA
KEGG compound C14117

Cross-references:
  PubChem: 854353
  ChEBI: 34885
  J-GLOBAL: J2.788.026F
